MNXR202164: reaction in the MetaNetX namespace

Reaction: octadecanoyl-CoA (MNXM1104352) + 2-(5Z,8Z,11Z,14Z)-eicosatetraenoyl-sn-glycero-3-phosphocholine (MNXM1369680) = CoA (MNXM727276) + 1-octadecanoyl-2-(5Z,8Z,11Z,14Z-eicosatetraenoyl)-sn-glycero-3-phosphocholine (MNXM739502)
Mass and charge balanced.

The same reaction in each source database:
- Rhea 74807: 2-(5Z,8Z,11Z,14Z)-eicosatetraenoyl-sn-glycero-3-phosphocholine + octadecanoyl-CoA = 1-octadecanoyl-2-(5Z,8Z,11Z,14Z-eicosatetraenoyl)-sn-glycero-3-phosphocholine + CoA
